Organisms with evidence: Bacillus sp. MD1
Source: MetaCyc

Steps:
1. roxarsone (III) + oxygen + H+ + a reduced unknown electron carrier => arsenous acid + 4-hydroxy-3-nitrocyclohexa-2,5-dien-1-one + an oxidized unknown electron carrier (EC 1.13.11.M19)
   enzyme: roxarsone (III) demethylase [Bacillus sp. MD1], encoded by arsI (A0A059WI14)
2. ATP + arsenous acid + H2O => ADP + arsenous acid [out] + phosphate + H+ (EC 7.3.2.7)
   enzyme: Tolc-MacAB ABC-type transporter, gene not recorded

Genes (1): arsI

This is the pathway roxarsone degradation I

Identifier: PWY-8260
Pathway class: Roxarsone Degradation
Expected taxonomic range: Bacteria
